L-tryptophan biosynthesis in Komagataella pastoris (Yeast) (Pichia pastoris)

Class: Amino-acid biosynthesis

Sub-pathway: L-tryptophan from chorismate
Step 3 of 5: N-(5'-phosphoribosyl)anthranilate isomerase, gene TRP1, UniProt O13504, EC 5.3.1.24
  N-(5-phospho-beta-D-ribosyl)anthranilate = 1-(2-carboxyphenylamino)-1-deoxy-D-ribulose 5-phosphate [RHEA:21540]
